Organism: Homo sapiens

## Subunits
Heat shock cognate 71 kDa protein (HSPA8, UniProt P11142). Acts as a repressor of transcriptional activation. Inhibits the transcriptional coactivator activity of CITED1 on Smad-mediated transcription. Chaperone. Component of the PRP19-CDC5L complex that forms an integral part of the spliceosome and is required for activating pre-mRNA splicing. May have a scaffolding role in the spliceosome assembly as it contacts all other components of the core complex. Binds bacterial lipopolysaccharide (LPS) et mediates LPS-induced inflammatory response, including TNF secretion by monocytes. Participates in the ER-associated degradation (ERAD) quality control pathway in conjunction with J domain-containing co-chaperones and the E3 ligase CHIP.
E3 ubiquitin-protein ligase CHIP (STUB1, UniProt Q9UNE7), EC 2.3.2.27. E3 ubiquitin-protein ligase which targets misfolded chaperone substrates towards proteasomal degradation. Collaborates with ATXN3 in the degradation of misfolded chaperone substrates: ATXN3 restricting the length of ubiquitin chain attached to STUB1/CHIP substrates and preventing further chain extension. Ubiquitinates NOS1 in concert with Hsp70 and Hsp40. Modulates the activity of several chaperone complexes, including Hsp70, Hsc70 and Hsp90. Mediates transfer of non-canonical short ubiquitin chains to HSPA8 that have no effect on HSPA8 degradation. Mediates polyubiquitination of DNA polymerase beta (POLB) at 'Lys-41', 'Lys-61' and 'Lys-81', thereby playing a role in base-excision repair: catalyzes polyubiquitination by amplifying the HUWE1/ARF-BP1-dependent monoubiquitination and leading to POLB-degradation by the proteasome. Mediates polyubiquitination of CYP3A4. Ubiquitinates EPHA2 and may regulate the receptor stability and activity through proteasomal degradation. Acts as a co-chaperone for HSPA1A and HSPA1B chaperone proteins and promotes ubiquitin-mediated protein degradation (PubMed:27708256). Negatively regulates the suppressive function of regulatory T-cells (Treg) during inflammation by mediating the ubiquitination and degradation of FOXP3 in a HSPA1A/B-dependent manner (PubMed:23973223). Likely mediates polyubiquitination and downregulates plasma membrane expression of PD-L1/CD274, an immune inhibitory ligand critical for immune tolerance to self and antitumor immunity. Negatively regulates TGF-beta signaling by modulating the basal level of SMAD3 via ubiquitin-mediated degradation (PubMed:24613385).

Enzyme or complex: CHIP-HSC70 complex